Hydrochloric acid secretion in parietal cells
Bos taurus pathway, WikiPathways WP3204
This pathway was inferred from Homo sapiens pathway WP2597 with a 100.0% conversion rate.
Classified as: parietal cell; acid-base homeostasis pathway

Gastric parietal cells are stomach epithelial cells. They secrete gastric acid and intrinsic factor. This pathway is primarily based on https://en.wikipedia.org/wiki/Parietal_cell

Interactions:
- Histamine [extracellular region] stimulates HRH2
- GAST [extracellular region] stimulates CCKBR
- Acetylcholine [extracellular region] stimulates CHRM1
- (Carbon dioxide, Water) is converted to (Bicarbonate ion, Hydrogen) (catalysed by carbonate dehydratase activity (Zinc) (itself stimulated by (HRH2, CHRM1, CCKBR)))
- Hydrogen + Potassium [extracellular region] leads to Hydrogen [extracellular region] + Potassium (catalysed by ATP4A)
- Bicarbonate ion leads to Bicarbonate ion [extracellular region]
- (Chloride ion, Potassium) leads to (Potassium, Chloride ion)
- Chloride ion [extracellular region] leads to Chloride ion

Genes and proteins (5): GAST, ATP4A, HRH2, CHRM1, CCKBR

Metabolites: Chloride ion (HMDB0000492), Acetylcholine (Chemspider 182), Potassium (HMDB0000586), Histamine (Chemspider 753), Carbon dioxide (Chemspider 274), Water (Chemspider 937), Bicarbonate ion (Chemspider 749), Zinc (Chemspider 22430), Hydrogen (HMDB0059597)

Diagram labels: Stomach lumen; Venous blood
References:
- Murakami H et al. (1987) Purification and characterization of human salivary carbonic anhydrase. J Biol Chem. PMID 2433278